Dual oxidase (DUOX) inhibition leading to altered amphibian metamorphosis
Adverse outcome pathway 193, AOP-Wiki. Short name: DUOX inhib alters metamorphosis

Events in order:
1. Molecular initiating event: Inhibition, Dual oxidase [molecular level]
2. Key event: Thyroid hormone synthesis, Decreased [cellular level]
3. Key event: Thyroxine (T4) in serum, Decreased [tissue level]
4. Adverse outcome: Altered, Amphibian metamorphosis [organ level]

Causal links:
- Inhibition, Dual oxidase leads to Thyroid hormone synthesis, Decreased (adjacent, evidence moderate, quantitative understanding low)
- Thyroid hormone synthesis, Decreased leads to Thyroxine (T4) in serum, Decreased (adjacent, evidence high, quantitative understanding high)
- Thyroxine (T4) in serum, Decreased leads to Altered, Amphibian metamorphosis (non-adjacent, evidence high, quantitative understanding high)

Taxa (evidence): African clawed frog (low)
Life stages: Development (high)
Sex: Unspecific (high)

Regulatory relevance (Altered, Amphibian metamorphosis):
Altered metamorphosis is a critical apical endpoint evaluated as part of regulatory test guideline studies (OECD, 2009, 2015; US EPA 2009, 2015). Measurable effects on metamorphic rates can be an indication of endocrine disruption, and more specifically thyroid disruption, due to the requirement of thyroid hormone for amphibians to undergo metamorphosis. Although this outcome is evaluated at the level of the individual organism, delayed or arrested metamorphosis can have implications toward population-level effects; however, significant effects on metamorphic rates are typically considered in a weight-of-evidence evaluation to determine a chemical's potential to cause thyroid disruption.